# fructose-1,6-bisphosphatase II / sedoheptulose-1,7-bisphosphatase
KEGG ortholog K11532
Symbol: glpX-SEBP
EC: 3.1.3.11, 3.1.3.37

Reactions catalysed
D-Fructose 1,6-bisphosphate + H2O <=> D-Fructose 6-phosphate + Orthophosphate (R00762)
Sedoheptulose 1,7-bisphosphate + H2O <=> Sedoheptulose 7-phosphate + Orthophosphate (R01845)
beta-D-Fructose 1,6-bisphosphate + H2O <=> beta-D-Fructose 6-phosphate + Orthophosphate (R04780)

Pathways
Glycolysis / Gluconeogenesis (map00010)
Pentose phosphate pathway (map00030)
Fructose and mannose metabolism (map00051)
Methane metabolism (map00680)
Carbon fixation in photosynthetic organisms (map00710)
Metabolic pathways (map01100)
Biosynthesis of secondary metabolites (map01110)
Microbial metabolism in diverse environments (map01120)
Carbon metabolism (map01200)

Modules
Gluconeogenesis, oxaloacetate => fructose-6P (M00003)
Reductive pentose phosphate cycle (Calvin cycle) (M00165)

Functional classification
Enzymes > 3. Hydrolases > 3.1  Acting on ester bonds > 3.1.3  Phosphoric-monoester hydrolases > 3.1.3.11  fructose-bisphosphatase
Enzymes > 3. Hydrolases > 3.1  Acting on ester bonds > 3.1.3  Phosphoric-monoester hydrolases > 3.1.3.37  sedoheptulose-bisphosphatase

Genes in model organisms
Synechocystis sp. PCC 6803: glpX

Cross-references
COG: COG1494
GO: 0042132 0050278

References
Tamoi M et al. Molecular characterization and resistance to hydrogen peroxide of two fructose-1,6-bisphosphatases from Synechococcus PCC 7942. Arch Biochem Biophys 334:27-36 (1996) PMID:8837735
Gerbling KP et al. Fructose 1,6-Bisphosphatase Form B from Synechococcus leopoliensis Hydrolyzes both Fructose and Sedoheptulose Bisphosphate. Plant Physiol 80:716-20 (1986) doi:10.1104/pp.80.3.716
Springgate CF and Stachow CS. Fructose-bisphosphatase from Rhodopseudomonas palustris. Methods Enzymol 90 Pt E:378-84 (1982) PMID:6296614
